Reaction: fumitremorgin C (MNXM1100354) + Flavin (MNXM729101) + 2 H2O (WATER) = tryprostatin A (MNXM1100356) + Reduced flavin (MNXM728242) + O2 (MNXM735438)
Not balanced or not checked.
Compounds:
- fumitremorgin C (MNXM1100354; chebi:72763), C22H25N3O3, charge 0, SMILES COC1=CC=C2C(=C1)NC1=C2C[C@H]2C(=O)N3CCC[C@H]3C(=O)N2[C@H]1C=C(C)C
- Flavin (MNXM729101; seedM:cpd11630), C12H9N4O2*, charge 0, SMILES [*]N1C2=CC(C)=C(C)C=C2N=C2C(=O)NC(=O)N=C21
- H2O (WATER; mnx:WATER), H2O, charge 0, SMILES [H]O[H]
- tryprostatin A (MNXM1100356; chebi:72761), C22H27N3O3, charge 0, SMILES COC1=CC2=C(C=C1)C(C[C@@H]1NC(=O)[C@@H]3CCCN3C1=O)=C(CC=C(C)C)N2
- Reduced flavin (MNXM728242; seedM:cpd21035), C12H11N4O2*, charge 0, SMILES [*]N1C2=CC(C)=C(C)C=C2NC2C(=O)NC(=O)N=C21
- O2 (MNXM735438; chebi:15379), O2, charge 0, SMILES O=O

The same reaction in each source database:
- ModelSEED: O2 + Reduced flavin + Tryprostatin A = 2 H2O + H+ + Flavin + Fumitremorgin C

Names: fumitremorgin C synthase
EC numbers: 1.14.19.71 (fumitremorgin C synthase)
Source identifiers: ModelSEED rxn41758
MetaNetX MNXR184237
